rp2 (ZFIN:ZDB-GENE-040426-2795)
GO-CAM causal activity model. Organism: Danio rerio.

Annotated activities:
- rp2 acts causally upstream of or within photoreceptor cell development [mutant phenotype: PMID 21738648]
- rp2 acts causally upstream of or within determination of heart left/right asymmetry [mutant phenotype: PMID 26134862]
- rp2 acts causally upstream of or within retina layer formation [mutant phenotype: PMID 21282572]
- rp2 acts causally upstream of or within retina development in camera-type eye [mutant phenotype: PMID 21282572]
- rp2 acts causally upstream of or within photoreceptor cell outer segment organization [mutant phenotype: PMID 21738648]
- rp2 acts causally upstream of or within pronephros development [mutant phenotype: PMID 20729296]
- rp2 acts causally upstream of or within heart looping [mutant phenotype: PMID 20729296]
- rp2 acts causally upstream of or within photoreceptor cell maintenance [mutant phenotype: PMID 28209709]